Relations of Homo sapiens SYT12 in Comparative Toxicogenomics Database, through Pathway Commons
Pathway Commons computed the links between genes from records about chemicals. Many just mean that two genes share a chemical or a treatment in the cited papers.

SYT12 has its expression controlled by PPARA [PMID 19710929]; TGFB1 [PMID 30165855].
SYT12 is affected by 17beta-estradiol [PMID 30165855, 31614463, 32145629]; 2,3,7,8-tetrachlorodibenzodioxine [PMID 19574409, 20106945, 26159488, 33387578]; 3-methylcholanthrene [PMID 20348232]; 8-Br-cAMP [PMID 22079614]; Arsenic [PMID 25304211]; BKM120 [PMID 36139627]; Delta(9)-tetrahydrocannabinol [PMID 29691375]; N(alpha)-methyl-L-tryptophan [PMID 31054353]; S-(1,2-dichlorovinyl)-L-cysteine [PMID 35811015]; acrolein [PMID 32699268]; aflatoxin B1 [PMID 32234424]; alpha-pinene [PMID 32699268]; benzo[a]pyrene [PMID 20064835, 20106945, 27901495, 32234424]; benzo[e]pyrene [PMID 30157460]; bis(2-ethylhexyl) phthalate [PMID 31163220]; bisphenol A [PMID 32145629, 36232920]; calcitriol [PMID 16002434, 26485663]; cyclosporin A [PMID 20106945, 27989131]; doxorubicin [PMID 30031762, 36227756]; lead(0) [PMID 28903495]; lipopolysaccharide [PMID 35811015]; methapyrilene [PMID 30157460]; ozone [PMID 32699268]; pentanal [PMID 26079696]; pirinixic acid [PMID 19710929].
SYT12 is affected by propanal [PMID 26079696]; sodium arsenite [PMID 29301061, 34032870]; sotorasib [PMID 36139627]; sulforaphane [PMID 31838189]; trametinib [PMID 36139627]; valproic acid [PMID 23527032]; volatile organic compound [PMID 32699268].
SYT12 is in a complex with AHR; ESR1.